Identification of two-component system elements downstream of AHK5 in the stomatal closure response of Arabidopsis thaliana
Identification of two-component system elements downstream of AHK5 in the stomatal closure response of Arabidopsis thaliana. Virtudes Mira-Rodado, et al. Plant Signal Behav. 2012 Nov 1;7(11):1467-1476. PMC3548872, F8

Figure 8. Hypothetical model of ethylene and H2O2-induced stomatal closure responses via AHK5. The H2O2 branch of the pathway (red arrows) occurs via AHK5- or ETR1-activated AHP2/AHP5 signaling which leads to the activation and phosphorylation of ARR4, and thus resulting in stomatal closure. The stimulus which generates H2O2 in guard cells and functions via ARR4 phosphorylation remains to be determined. Ethylene stimulates H2O2 production via ETR1/AHK5. Ethylene response occurs via AHK5-AHP1/AHP2-ARR4 pathway (blue arrows), independent of ARR4 phosphorylation or via ARR7. In the H2O2-independent branch (dashed lines), AHP1 or AHP3 might act via ARR2 which induces ARR4 transcription, followed by protein accumulation; ethylene signaling therefore requires ARR4 function for stomatal closure. Black arrow represents transcriptional control.

Possible Homo sapiens genes, matched automatically to the figure's text: HMOX2, ARRB2, MECR
